Diethylcarbamazine
KEGG compound C07968
Also called: N,N-Diethyl-4-methyl-1-piperazinecarboxamide

## Properties
Formula: C10H21N3O
Exact mass: 199.1685
Mol weight: 199.2932

## Comment
Same as: D07825

## Cross-references
CAS: 90-89-1
PubChem: 10169
ChEBI: 4527
NIKKAJI: J4.329J
